MNXR205874: reaction in the MetaNetX namespace

Reaction: keto-D-tagatose + ATP = D-Tagatose 1-phosphate + H(+) + ADP
Mass and charge balanced.

The same reaction in each source database:
- VMH KHK3: ATP + D-tagatose => h + ADP + D-Tagatose 1-phosphate
